mangostin
Drosophila melanogaster, Comparative Toxicogenomics Database, MeSH C021053

Interactions in context:
- mangostin inhibits the reaction [GALT gene mutant form results in increased susceptibility to Galactose] (PMID 22773758)
